Regulon: YtrA regulon
Species: Listeria seeligeri serovar 1/2b str. SLCC3954
Database: RegPrecise 3
Biological process: Multidrug resistance; Multidrug efflux
Regulator family: GntR/Others
Regulator locus tag: lse_2221
Regulog: YtrA - Listeriaceae
Regulator type: Transcription factor
Size: 3 genes in 1 operons
Method: comparative genomics reconstruction; positions are relative to the first gene's start codon

Regulated operons:
Operon ytrA-ytrB-ytrC
  Site: TAGTGTACTATTATAACTAGTACAATT at -64 (score 7.2)
  ytrA (lse_2221): Transcriptional regulator, GntR family
  ytrB (lse_2220): ABC transporter, ATP-binding protein
  ytrC (lse_2219): ABC transporter permease protein
